EC 2.1.1.176: 16S rRNA (cytosine(967)-C(5))-methyltransferase

Reaction catalysed:
- cytidine(967) in 16S rRNA + S-adenosyl-L-methionine = 5-methylcytidine(967) in 16S rRNA + S-adenosyl-L-homocysteine + H(+)
Comments:
- The enzyme specifically methylates cytosine(967) at C(5) in 16S rRNA.
Class: Transferases (EC 2.-.-.-) > Transferring one-carbon groups (EC 2.1.-.-) > Methyltransferases (EC 2.1.1.-)
Rhea reactions: cytidine(967) in 16S rRNA + S-adenosyl-L-methionine = 5-methylcytidine(967) in 16S rRNA + S-adenosyl-L-homocysteine + H(+) (RHEA:42748)

Swiss-Prot proteins (84 in 84 organisms):
- Bacillus subtilis (strain 168): rsmB (P94464)
- Citrobacter koseri (strain ATCC BAA-895 / CDC 4225-83 / SGSC4696): rsmB (A8AQI3)
- Coxiella burnetii (strain RSA 493 / Nine Mile phase I): rsmB (P45679)
- Cronobacter sakazakii (strain ATCC BAA-894) (Enterobacter sakazakii): rsmB (A7MPE7)
- Enterobacter sp. (strain 638): rsmB (A4WF97)
- Erwinia tasmaniensis (strain DSM 17950 / CFBP 7177 / CIP 109463 / NCPPB 4357 / Et1/99): rsmB (B2VK95)
- Escherichia coli (strain 55989 / EAEC): rsmB (B7LHZ0)
- Escherichia coli (strain ATCC 8739 / DSM 1576 / NBRC 3972 / NCIMB 8545 / WDCM 00012 / Crooks): rsmB (B1IQ11)
- Escherichia coli (strain K12 / DH10B): rsmB (B1X6E1)
- Escherichia coli (strain K12 / MC4100 / BW2952): rsmB (C4ZUE3)
- Escherichia coli (strain K12): rsmB (P36929)
- Escherichia coli (strain SE11): rsmB (B6I202)
- Escherichia coli (strain SMS-3-5 / SECEC): rsmB (B1LGP5)
- Escherichia coli (strain UTI89 / UPEC): rsmB (Q1R644)
- Escherichia coli O127:H6 (strain E2348/69 / EPEC): rsmB (B7UK12)
- Escherichia coli O139:H28 (strain E24377A / ETEC): rsmB (A7ZSH7)
- Escherichia coli O157:H7: rsmB (Q8XEE5)
- Escherichia coli O157:H7 (strain EC4115 / EHEC): rsmB (B5YT08)
- Escherichia coli O17:K52:H18 (strain UMN026 / ExPEC): rsmB (B7NDR0)
- Escherichia coli O1:K1 / APEC: rsmB (A1AGI0)
- Escherichia coli O45:K1 (strain S88 / ExPEC): rsmB (B7MCQ4)
- Escherichia coli O6:H1 (strain CFT073 / ATCC 700928 / UPEC): rsmB (Q8FD12)
- Escherichia coli O6:K15:H31 (strain 536 / UPEC): rsmB (Q0TCH3)
- Escherichia coli O7:K1 (strain IAI39 / ExPEC): rsmB (B7NLK8)
- Escherichia coli O8 (strain IAI1): rsmB (B7M0Z4)
- Escherichia coli O81 (strain ED1a): rsmB (B7N0S9)
- Escherichia coli O9:H4 (strain HS): rsmB (A8A593)
- Escherichia fergusonii (strain ATCC 35469 / DSM 13698 / CCUG 18766 / IAM 14443 / JCM 21226 / LMG 7866 / NBRC 102419 / NCTC 12128 / CDC 0568-73): rsmB (B7LRQ5)
- Haemophilus ducreyi (strain 35000HP / ATCC 700724): rsmB (Q7VKC4)
- Haemophilus influenzae (strain ATCC 51907 / DSM 11121 / KW20 / Rd): rsmB (P44788)
- Klebsiella pneumoniae subsp. pneumoniae (strain ATCC 700721 / MGH 78578): rsmB (A6TEU2)
- Klebsiella variicola (strain 342) (Klebsiella pneumoniae): rsmB (B5XNC2)
- Pasteurella multocida (strain Pm70): rsmB (Q9CKP7)
- Pectobacterium atrosepticum (strain SCRI 1043 / ATCC BAA-672) (Erwinia carotovora subsp. atroseptica): rsmB (Q6D000)
- Pectobacterium carotovorum subsp. carotovorum (strain PC1): rsmB (C6DFR7)
- Photorhabdus laumondii subsp. laumondii (strain DSM 15139 / CIP 105565 / TT01) (Photorhabdus luminescens subsp. laumondii): rsmB (Q7MYI0)
- Proteus mirabilis (strain HI4320): rsmB (B4F1L5)
- Pseudomonas aeruginosa (strain ATCC 15692 / DSM 22644 / CIP 104116 / JCM 14847 / LMG 12228 / 1C / PRS 101 / PAO1): rsmB (Q9I7A9)
- Pseudomonas putida (strain ATCC 47054 / DSM 6125 / CFBP 8728 / NCIMB 11950 / KT2440): rsmB (Q88RR3)
- Pseudomonas syringae pv. tomato (strain ATCC BAA-871 / DC3000): rsmB (Q88B41)
- Salmonella agona (strain SL483): rsmB (B5F7R5)
- Salmonella arizonae (strain ATCC BAA-731 / CDC346-86 / RSK2980): rsmB (A9MN78)
- Salmonella choleraesuis (strain SC-B67): rsmB (Q57J62)
- Salmonella dublin (strain CT_02021853): rsmB (B5FJI4)
- Salmonella enteritidis PT4 (strain P125109): rsmB (B5R1E5)
- Salmonella gallinarum (strain 287/91 / NCTC 13346): rsmB (B5RH47)
- Salmonella heidelberg (strain SL476): rsmB (B4TJX9)
- Salmonella newport (strain SL254): rsmB (B4SUR0)
- Salmonella paratyphi A (strain AKU_12601): rsmB (B5BGV5)
- Salmonella paratyphi A (strain ATCC 9150 / SARB42): rsmB (Q5PIT6)
- Salmonella paratyphi B (strain ATCC BAA-1250 / SPB7): rsmB (A9N8B3)
- Salmonella paratyphi C (strain RKS4594): rsmB (C0PZV1)
- Salmonella schwarzengrund (strain CVM19633): rsmB (B4TXB2)
- Salmonella typhi: rsmB (Q8Z1X1)
- Salmonella typhimurium (strain LT2 / SGSC1412 / ATCC 700720): rsmB (Q8ZLM5)
- Serratia proteamaculans (strain 568): rsmB (A8GKG7)
- Shewanella oneidensis (strain ATCC 700550 / JCM 31522 / CIP 106686 / LMG 19005 / NCIMB 14063 / MR-1): rsmB (Q8EKR0)
- Shigella boydii serotype 18 (strain CDC 3083-94 / BS512): rsmB (B2U2Q6)
- Shigella boydii serotype 4 (strain Sb227): rsmB (Q31VY8)
- Shigella dysenteriae serotype 1 (strain Sd197): rsmB (Q32B61)
- Shigella flexneri: rsmB (Q7UBD3)
- Shigella flexneri serotype 5b (strain 8401): rsmB (Q0T014)
- Shigella sonnei (strain Ss046): rsmB (Q3YWX1)
- Sodalis glossinidius (strain morsitans): rsmB (Q2NQQ2)
- Synechocystis sp. (strain ATCC 27184 / PCC 6803 / Kazusa): rsmB (P72943)
- Thermus thermophilus (strain ATCC 27634 / DSM 579 / HB8): rsmB (Q5SK01)
- Vibrio cholerae serotype O1 (strain ATCC 39315 / El Tor Inaba N16961): rsmB (Q9KVU5)
- Vibrio parahaemolyticus serotype O3:K6 (strain RIMD 2210633): rsmB (Q87KD3)
- Vibrio vulnificus (strain CMCP6): rsmB (Q8DDE5)
- Vibrio vulnificus (strain YJ016): rsmB (Q7MGK4)
- Xanthomonas campestris pv. campestris (strain ATCC 33913 / DSM 3586 / NCPPB 528 / LMG 568 / P 25): rsmB (Q8P4G1)
- Xanthomonas citri pv. citri (strain 306): rsmB (Q8PG22)
- Xylella fastidiosa (strain 9a5c): rsmB (Q9PEV0)
- Xylella fastidiosa (strain Temecula1 / ATCC 700964): rsmB (Q87AR1)
- Yersinia enterocolitica serotype O:8 / biotype 1B (strain NCTC 13174 / 8081): rsmB (A1JRZ3)
- Yersinia pestis: rsmB (Q8ZJ81)
- Yersinia pestis (strain Pestoides F): rsmB (A4TH21)
- Yersinia pestis bv. Antiqua (strain Angola): rsmB (A9R925)
- Yersinia pestis bv. Antiqua (strain Antiqua): rsmB (Q1C2X7)
- Yersinia pestis bv. Antiqua (strain Nepal516): rsmB (Q1CCX4)
- Yersinia pseudotuberculosis serotype I (strain IP32953): rsmB (Q664V2)
- Yersinia pseudotuberculosis serotype IB (strain PB1/+): rsmB (B2K506)
- Yersinia pseudotuberculosis serotype O:1b (strain IP 31758): rsmB (A7FNK4)
- Yersinia pseudotuberculosis serotype O:3 (strain YPIII): rsmB (B1JJH6)
